MNXR154104: Conversion of lactone form of 6-exomethylene-lovastatin to acid form

Reaction: 6'-exomethylene-lovastatin-acid form = 6'-exomethylene-lovastatin lactone form + H2O
Mass and charge balanced.
Compounds:
- 6'-exomethylene-lovastatin-acid form (MNXM744469; biggM:6melvacid), C24H36O6, charge 0, SMILES C=C1C=C2C=CC(C)C(CCC(O)CC(O)CC(=O)O)C2C(OC(=O)C(C)CC)C1
- 6'-exomethylene-lovastatin lactone form (MNXM744470; biggM:6melvst), C24H34O5, charge 0, SMILES C=C1C=C2C=CC(C)C(CCC3CC(O)CC(=O)O3)C2C(OC(=O)C(C)CC)C1
- H2O (WATER; mnx:WATER), H2O, charge 0, SMILES [H]O[H]

The same reaction in each source database:
- BiGG 6MELACAChep (Conversion of lactone form of 6-exomethylene-lovastatin to acid form): H+ + 6'-exomethylene-lovastatin-acid form = H2O H2O + 6'-exomethylene-lovastatin lactone form
- VMH 6MELACAChep: Water + 6-exomethylene-lovastatin lactone form => h + 6-exomethylene-lovastatin-acid form
